S-(2-Hydroxyethyl)glutathione <=> S-(2-Hydroxyethyl)-N-acetyl-L-cysteine
KEGG reaction R07118

Equation
S-(2-Hydroxyethyl)glutathione <=> S-(2-Hydroxyethyl)-N-acetyl-L-cysteine

Compounds
- S-(2-Hydroxyethyl)glutathione (C14875, C12H21N3O7S)
- S-(2-Hydroxyethyl)-N-acetyl-L-cysteine (C14876, C7H13NO4S)

Substrate-product pairs
- S-(2-Hydroxyethyl)glutathione / S-(2-Hydroxyethyl)-N-acetyl-L-cysteine (RC02941)

Pathways
- Metabolism of xenobiotics by cytochrome P450 (map00980)

Comment
- several steps reaction
